DUMP biosynthesis in Burkholderia lata (strain ATCC 17760 / DSM 23089 / LMG 22485 / NCIMB 9086 / R18194 / 383)

Class: Pyrimidine metabolism

Sub-pathway: dUMP from dCTP (dUTP route)
Step 1 of 2: dCTP deaminase, gene dcd (Bcep18194_A5764), UniProt Q39DV8, EC 3.5.4.13
  dCTP + H2O + H(+) = dUTP + NH4(+) [RHEA:22680]
  Evidence for the pathway: by sequence model
Step 2 of 2: Deoxyuridine 5'-triphosphate nucleotidohydrolase, gene dut (Bcep18194_A5847), UniProt Q39DM5, EC 3.6.1.23
  dUTP + H2O = dUMP + diphosphate + H(+) [RHEA:10248]
  Cofactors: Mg(2+)
  Function: This enzyme is involved in nucleotide metabolism: it produces dUMP, the immediate precursor of thymidine nucleotides and it decreases the intracellular concentration of dUTP so that uracil cannot be incorporated into DNA.
  Evidence for the pathway: by sequence model
